Variant: MSN mutation
KEGG variant 4478v1, Homo sapiens
Type: Loss of function
Gene: MSN  moesin isoform 1

Variations
mutations; OmimVar: 309845

Networks
IgSF CAM signaling (nt06546)

Diseases
Combined immunodeficiency (H00093)

References
Lagresle-Peyrou C et al. X-linked primary immunodeficiency associated with hemizygous mutations in the moesin (MSN) gene. J Allergy Clin Immunol 138:1681-1689.e8 (2016) doi:10.1016/j.jaci.2016.04.032
